ADD2 (adducin 2 (beta))
Signalling relations curated in SPIKE. Organism: Homo sapiens.

Interacts with: FYN (IP) [PMID 16713569]